Rab15 (MGI:MGI:1916865)
GO-CAM causal activity model. Organism: Mus musculus.

Annotated activities:
- Rab15 has protein binding; input Rph3a [PMID 12578829]